Drug: Carbinoxamine (INN)
KEGG drug D07617

Properties
- Formula: C16H19ClN2O
- Exact mass: 290.1186
- Mol weight: 290.7879

Efficacy
- Antiallergic, H1 receptor antagonist

Targets
- HRH1

Pathways of the targets
- Neuroactive ligand-receptor interaction (hsa04080)
- Inflammatory mediator regulation of TRP channels (hsa04750)

Interactions
- Drug interaction

Class
- Anti-allergic agent
- DG01557  Histamine receptor antagonist
- DG01482  Histamine receptor H1 antagonist

Classification
- Anatomical Therapeutic Chemical (ATC) classification > R RESPIRATORY SYSTEM > R06 ANTIHISTAMINES FOR SYSTEMIC USE > R06A ANTIHISTAMINES FOR SYSTEMIC USE > R06AA Aminoalkyl ethers > R06AA08 Carbinoxamine
- Risk category of Japanese OTC drugs > Second-class OTC drugs > Inorganic and organic chemicals > Carbinoxamine
- Drug groups > Anti-allergic agent > DG01557  Histamine receptor antagonist > DG01482  Histamine receptor H1 antagonist > DG01095  Carbinoxamine
- Target-based classification of drugs > G Protein-coupled receptors > Rhodopsin family > Histamine > HRH1

Comment
- Same as: C06871
- ATC code: R06AA08
- Chemical structure group: DG01095
- Product (DG01095): D01336<US>

Cross-references
- CAS: 486-16-8
- PubChem: 51091926
- ChEBI: 3398
- LigandBox: D07617
- NIKKAJI: J6.006B
